Regulator: PGLS
Type: protein
Organism: Homo sapiens
Identifier: O95336
Protein name: 6-phosphogluconolactonase

Targets:
1. PGLS up-regulates the quantity of 6-phospho-D-gluconate (small molecule) by chemical modification. PMID 31586547
2. PGLS down-regulates the quantity of 6-O-phosphono-D-glucono-1,5-lactone (small molecule) by chemical modification. PMID 31586547